# mechanosensitive ion channel protein 4/5/6/7/8/9/10
KEGG ortholog K22048
Symbol: MSL4S, MSY

Functional classification:
KEGG Orthology (KO) > Brite Hierarchies > Protein families: signaling and cellular processes > Transporters
Transporters > Other transporters > Pores ion channels

Genes in model organisms:
Arabidopsis thaliana (thale cress): MSL4, MSL6, AT2G17000, AT2G17010, MSL5, MSL10, MSL9
Schizosaccharomyces pombe (fission yeast): msy1, msy2
Oryza sativa japonica (Japanese rice): 4330259, 4336655, 4340431

Cross-references:
COG: COG0668
GO: 0008381
TC: 1.A.23.4

References:
Haswell ES et al. Two MscS homologs provide mechanosensitive channel activities in the Arabidopsis root. Curr Biol 18:730-4 (2008) doi:10.1016/j.cub.2008.04.039
Nakayama Y et al. Organellar mechanosensitive channels in fission yeast regulate the hypo-osmotic shock response. Nat Commun 3:1020 (2012) doi:10.1038/ncomms2014
